Urea degradation in Frankia alni (strain DSM 45986 / CECT 9034 / ACN14a)

Class: Nitrogen metabolism

Sub-pathway: CO(2) and NH(3) from urea (urease route)
Step 1 of 1: Urease subunit gamma, gene ureA (FRAAL1449), UniProt Q0RQR8, EC 3.5.1.5
  urea + 2 H2O + H(+) = hydrogencarbonate + 2 NH4(+) [RHEA:20557]
  Location: Cytoplasm
  Evidence for the pathway: by sequence model
Step 1 of 1: Urease subunit beta, gene ureB (FRAAL1448), UniProt Q0RQR9, EC 3.5.1.5
  urea + 2 H2O + H(+) = hydrogencarbonate + 2 NH4(+) [RHEA:20557]
  Location: Cytoplasm
  Evidence for the pathway: by sequence model
Step 1 of 1: Urease subunit alpha, gene ureC (FRAAL1447), UniProt Q0RQS0, EC 3.5.1.5
  urea + 2 H2O + H(+) = hydrogencarbonate + 2 NH4(+) [RHEA:20557]
  Cofactors: Ni cation
  Location: Cytoplasm
  Evidence for the pathway: by sequence model
